L-tryptophan biosynthesis in Pyrobaculum islandicum (strain DSM 4184 / JCM 9189 / GEO3)

Class: Amino-acid biosynthesis

Sub-pathway: L-tryptophan from chorismate
Step 2 of 5: Anthranilate phosphoribosyltransferase, gene trpD (Pisl_1915), UniProt A1RVT0, EC 2.4.2.18
  N-(5-phospho-beta-D-ribosyl)anthranilate + diphosphate = 5-phospho-alpha-D-ribose 1-diphosphate + anthranilate [RHEA:11768]
  Cofactors: Mg(2+)
  Function: Catalyzes the transfer of the phosphoribosyl group of 5-phosphorylribose-1-pyrophosphate (PRPP) to anthranilate to yield N-(5'-phosphoribosyl)-anthranilate (PRA).
  Evidence for the pathway: by sequence model
Step 3 of 5: N-(5'-phosphoribosyl)anthranilate isomerase, gene trpF (Pisl_1918), UniProt A1RVT3, EC 5.3.1.24
  N-(5-phospho-beta-D-ribosyl)anthranilate = 1-(2-carboxyphenylamino)-1-deoxy-D-ribulose 5-phosphate [RHEA:21540]
  Evidence for the pathway: by sequence model
Step 5 of 5: Tryptophan synthase beta chain, gene trpB (Pisl_1916), UniProt A1RVT1, EC 4.2.1.20
  (1S,2R)-1-C-(indol-3-yl)glycerol 3-phosphate + L-serine = D-glyceraldehyde 3-phosphate + L-tryptophan + H2O [RHEA:10532]
  Cofactors: pyridoxal 5'-phosphate
  Evidence for the pathway: by sequence model
